A KEGG ortholog group

Reactions catalysed:
- (3E)-3-[(1R,5R,6S)-5-Hydroxy-7-oxabicyclo[4.1.0]heptan-2-ylidene]-2-oxopropanoate + NADH + H+ <=> 3-[(1R,2S,5R,6S)-5-Hydroxy-7-oxabicyclo[4.1.0]heptan-2-yl]-2-oxopropanoate + NAD+ (R11067)

Pathways:
- Biosynthesis of various antibiotics (map00998)
- Metabolic pathways (map01100)
- Biosynthesis of secondary metabolites (map01110)

Modules:
- Bacilysin biosynthesis, prephenate => bacilysin (M00787)

This ortholog is bacilysin biosynthesis oxidoreductase BacG.
KEGG ortholog K19550
Symbol: bacG
EC: 1.3.1.-

Genes in model organisms:
- Bacillus subtilis subsp. subtilis 168: ywfH

Cross-references:
- COG: COG1028

References:
- Mahlstedt SA and Walsh CT. Investigation of anticapsin biosynthesis reveals a four-enzyme pathway to tetrahydrotyrosine in Bacillus subtilis. Biochemistry 49:912-23 (2010) doi:10.1021/bi9021186
- Ozcengiz G and Ogulur I. Biochemistry, genetics and regulation of bacilysin biosynthesis and its significance more than an antibiotic. N Biotechnol 32:612-9 (2015) doi:10.1016/j.nbt.2015.01.006
